Organisms with evidence: Escherichia coli str. K-12 substr. MG1655, Thermotoga maritima, Saccharolobus solfataricus P2, Paraglaciecola sp. T6c, Dickeya dadantii 3937, Thermoproteus tenax, Salmonella enterica subsp. enterica serovar Typhimurium str. 14028S
Source: MetaCyc

Reaction steps:
1. aldehydo-D-galacturonate <=> D-tagaturonate (EC 5.3.1.12)
   enzyme: D-galacturonate isomerase [Escherichia coli], encoded by uxaC (b3092); inhibited by NaCN, L-cysteine, EDTA, p-chloromercuribenzoate, Zn2+, Cu2+, o-phenanthroline, 2-mercaptoethanol; located in cytosol
   enzyme: D-galacturonate isomerase [Thermotoga maritima], encoded by uxaC (TM_0064)
2. H+ + NADH + D-tagaturonate <=> NAD+ + D-altronate (EC 1.1.1.58)
   enzyme: tagaturonate reductase [Escherichia coli], encoded by uxaB (b1521); inhibited by D-fructuronate (noncompetitive), D-mannonate (noncompetitive), p-chloromercuribenzoate; located in cytosol
3. D-altronate => H2O + 2-dehydro-3-deoxy-D-gluconate (EC 4.2.1.7)
   enzyme: D-altronate dehydratase [Escherichia coli], encoded by uxaA (b3091); activated by Fe2+, Mn2+; inhibited by D-arabinonate (competitive); located in cytosol
4. 2-dehydro-3-deoxy-D-gluconate + ATP => H+ + 2-dehydro-3-deoxy-D-gluconate 6-phosphate + ADP (EC 2.7.1.178, 2.7.1.45)
   enzyme: 2-dehydro-3-deoxygluconokinase [Sulfolobus solfataricus], encoded by kdgK (SSO3195); cofactors: Mg2+
   enzyme: 2-dehydro-3-deoxygluconate kinase [Paraglaciecola sp. T6c], encoded by kdgK (Patl_1969)
   enzyme: 2-dehydro-3-deoxy-D-gluconate kinase [Dickeya dadantii], encoded by kdgK (Dda3937_02001)
   enzyme: 2-keto-3-deoxy-gluconate kinase, gene not recorded
   enzyme: 2-keto-3-deoxygluconate kinase [Thermotoga maritima], encoded by kdgK (Q9WXS2)
   enzyme: 2-dehydro-3-deoxygluconokinase [Escherichia coli], encoded by kdgK (b3526); cofactors: Mn2+; located in cytosol
   enzyme: 2-dehydro-3-deoxygluconokinase [Thermoproteus tenax], encoded by kdgK
5. 2-dehydro-3-deoxy-D-gluconate 6-phosphate => D-glyceraldehyde 3-phosphate + pyruvate (EC 4.1.2.55, 4.1.2.14)
   enzyme: 2-keto-3-deoxygluconate 6-phosphate aldolase [Escherichia coli], encoded by eda (b1850); inhibited by D-glyceraldehyde 3-phosphate (competitive), D-gluconate 6-phosphate (competitive); located in cytosol
   enzyme: 2-dehydro-3-deoxy-D-gluconate-6-phosphate aldolase [Dickeya dadantii], encoded by kdgA (Dda3937_03573)
   enzyme: 2-dehydro-3-deoxy-phosphogluconate aldolase [Salmonella enterica subsp. enterica serovar Typhimurium str. 14028S], encoded by dgaF (STM14_4543)
   enzyme: 2-dehydro-3-deoxy-phosphogluconate aldolase [Thermotoga maritima], encoded by TM0066 (Q9WXS1)
   enzyme: 2-dehydro-3-deoxy-phosphogluconate aldolase [Paraglaciecola sp. T6c], encoded by eda (Patl_0974)
   enzyme: 2-dehydro-3-deoxy-D-gluconate-6-phosphate D-glyceraldehyde-3-phosphate-lyase (pyruvate-forming), gene not recorded (protein 2-keto-3-deoxy-(6-phospho)-gluconate aldolase subunit)
   enzyme: 2-dehydro-3-deoxy-phosphogluconate aldolase [Thermoproteus tenax], encoded by kdgA

Genes (8): uxaC, uxaB, uxaA, kdgK, eda, kdgA, dgaF, TM0066

The pathway described above is: D-galacturonate degradation I

Identifier: GALACTUROCAT-PWY
Synonyms: D-galacturonate catabolism; D-galacturonate degradation
Pathway class: D-Galacturonate Degradation
Part of: superpathway of hexuronide and hexuronate degradation; superpathway of microbial D-galacturonate and D-glucuronate degradation
Linked pathways: D-tagaturonate -> L-galactonate degradation; D-glyceraldehyde 3-phosphate -> glycolysis I (from glucose 6-phosphate); pyruvate -> pyruvate decarboxylation to acetyl CoA I
Expected taxonomic range: Bacteria
